phenylmercury acetate degradation

2 reactions in ModelSEED biochemistry, ordered through shared intermediates.

1. Hg:NADP+ oxidoreductase (rxn02021): NADPH + Hg2+ => NADP + H+ + Hg. EC 1.16.1.1; dG'0 -14.4 +/- 1.5 kcal/mol (dGPredictor)
2. (Aceto)phenylmercury lyase (rxn20744): Acetate + Hg2+ + Benzene => H+ + Phenylmercury acetate. EC 4.99.1.2

Classes: Detoxification